L-161982
Mus musculus, Comparative Toxicogenomics Database, MeSH C508711

L-161982 results in decreased activity of protein:
- Ptger4 (PMID 30503586)

Interactions in context:
- [L-335677 co-treated with 6-isopropoxy-9-oxoxanthene-2-carboxylic acid co-treated with L-826266 co-treated with L-161982] affects the reaction [prostaglandin E2 glyceryl ester affects the activity of NFKB1 protein] (PMID 18297109)
- [L-335677 co-treated with 6-isopropoxy-9-oxoxanthene-2-carboxylic acid co-treated with L-826266 co-treated with L-161982] inhibits the reaction [Dinoprostone affects the activity of NFKB1 protein] (PMID 18297109)
- L-161982 inhibits the reaction [alternariol results in increased expression of PTGER4 protein] (PMID 30503586)
